Reaction: NADH (MNXM10) + Unknown (MNXM1104963) = p-Methylbenzyl-myo-inositol (MNXM168770) + NAD(+) (MNXM8)
Not balanced or not checked.

The same reaction in each source database:
- SABIO-RK: NAD+ + p-Methylbenzyl-myo-inositol = Unknown + NADH + H+

Names: inositol 2-dehydrogenase
EC numbers: 1.1.1.18 (inositol 2-dehydrogenase)
Source identifiers: SABIO-RK 13514
MetaNetX MNXR132096
